# RNF168
Type: protein
Organism: Homo sapiens
Identifier: Q8IYW5
Protein name: E3 ubiquitin-protein ligase RNF168

Targets:
RNF168 up-regulates DNA_repair (phenotype) (indirect). PMID 31225475
RNF168 down-regulates H1-2 by polyubiquitination. PMID 30517763
RNF168 up-regulates the activity of BLM by ubiquitination. PMID 23708797
RNF168 up-regulates the quantity of Histone H2A (protein family) by ubiquitination. PMID 31225475
RNF168 up-regulates the quantity of TP53BP1 by ubiquitination. PMID 30953555
RNF168 acts, with unknown effect, on H2AX by ubiquitination at Lys14. PMID 22980979